MNXR153640: Alpha-(1,3)-fucosyltransferase

Reaction: GDP + Ley glycolipid = GDP-L-fucose + Type IIH glycolipid
Not balanced or not checked.
Compounds:
- GDP (MNXM1103285; chebi:58189), C10H12N5O11P2, charge -3, SMILES NC1=NC2=C(N=CN2[C@@H]2O[C@H](COP(=O)([O-])OP(=O)([O-])[O-])[C@@H](O)[C@H]2O)C(=O)N1
- Ley glycolipid (MNXM735730; biggM:fucfuc12gal14acglcgalgluside_cho)
- GDP-L-fucose (MNXM1364175; chebi:17009), C16H25N5O15P2, charge 0, SMILES C[C@@H]1OC(OP(=O)(O)OP(=O)(O)OC[C@H]2O[C@@H](N3C=NC4=C3N=C(N)NC4=O)[C@H](O)[C@@H]2O)[C@@H](O)[C@H](O)[C@@H]1O
- Type IIH glycolipid (MNXM735735; biggM:fuc12gal14acglcgalgluside_cho)
EC numbers: 2.4.1.152 (4-galactosyl-N-acetylglucosaminide 3-alpha-L-fucosyltransferase)

The same reaction in each source database:
- BiGG FUT93g_cho (Alpha-(1,3)-fucosyltransferase): GDP C10H12N5O11P2 + H+ + Ley glycolipid = GDP-L-fucose + Type IIH glycolipid
